# C1GALT1
Organism: Homo sapiens
Identifier: Q9NS00
Protein name: Glycoprotein-N-acetylgalactosamine 3-beta-galactosyltransferase 1

Regulation collected from pathway and interaction resources:
1. hsa-miR-98 targets the mRNA of C1GALT1 [miRTarBase; PMID 33935780]

Intercellular roles and location: intracellular, transmembrane